# ELF4
Type: protein
Organism: Homo sapiens
Identifier: Q99607
Protein name: ETS-related transcription factor Elf-4

Targets:
ELF4 is a component of ELF4/RUNX1 (complex). PMID 10207087
ELF4 increases the expression of CXCL8 by transcriptional regulation (indirect). PMID 14625302
ELF4 increases the expression of LYZ by transcriptional regulation (indirect). PMID 14976184
ELF4 increases the expression of MDM2 by transcriptional regulation (indirect). PMID 19380490